Pathway: Biosynthesis of antibiotics (part 1 of 6)
KEGG reference pathway map01130
Class: Pathway map

Reactions
- AMP <=> ADP. Reaction R00127: ATP + AMP <=> 2 ADP [EC 2.7.4.3]. Enzyme: adenylate kinase.
- ADP <=> ATP. Reaction R00124: ATP + ADP <=> ADP + ATP [EC 2.7.4.6]. Enzyme: nucleoside-diphosphate kinase.
- ATP <=> 3'-Keto-3'-deoxy-ATP. Reaction R05668: ATP + NAD+ <=> 3'-Keto-3'-deoxy-ATP + NADH + H+ [EC 1.-.-.-].
- 3'-Keto-3'-deoxy-ATP <=> 3'-Keto-3'-deoxy-AMP. Reaction R05669: 3'-Keto-3'-deoxy-ATP <=> 3'-Keto-3'-deoxy-AMP + Diphosphate [EC 3.-.-.-].
- Reaction R05670: 3'-Keto-3'-deoxy-AMP <=> 3'-Amino-3'-deoxy-AMP [EC 2.-.-.-].
- Reaction R05671: 3'-Amino-3'-deoxy-AMP + L-Tyrosine <=> N6,N6,O-Tridemethylpuromycin-5'-phosphate.
- N6,N6,O-Tridemethylpuromycin-5'-phosphate <=> N-Acetyl-N6,N6,O-tridemethylpuromycin-5'-phosphate. Reaction R05672: N6,N6,O-Tridemethylpuromycin-5'-phosphate + Acetyl-CoA <=> N-Acetyl-N6,N6,O-tridemethylpuromycin-5'-phosphate + CoA [EC 2.3.-.-].
- N-Acetyl-N6,N6,O-tridemethylpuromycin-5'-phosphate <=> N-Acetyl-N6,O-didemethylpuromycin-5'-phosphate. Reaction R05673: N-Acetyl-N6,N6,O-tridemethylpuromycin-5'-phosphate + S-Adenosyl-L-methionine <=> N-Acetyl-N6,O-didemethylpuromycin-5'-phosphate + S-Adenosyl-L-homocysteine [EC 2.-.-.-].
- N-Acetyl-N6,O-didemethylpuromycin-5'-phosphate <=> N-Acetyl-O-demethylpuromycin-5'-phosphate. Reaction R05674: N-Acetyl-N6,O-didemethylpuromycin-5'-phosphate + S-Adenosyl-L-methionine <=> N-Acetyl-O-demethylpuromycin-5'-phosphate + S-Adenosyl-L-homocysteine [EC 2.-.-.-].
- Reaction R05675: N-Acetyl-O-demethylpuromycin-5'-phosphate <=> N-Acetyl-O-demethylpuromycin.
- N-Acetyl-O-demethylpuromycin <=> N-Acetylpuromycin. Reaction R05676: N-Acetyl-O-demethylpuromycin + S-Adenosyl-L-methionine <=> N-Acetylpuromycin + S-Adenosyl-L-homocysteine [EC 2.1.1.38]. Enzyme: O-demethylpuromycin O-methyltransferase.
- N-Acetylpuromycin <=> Puromycin. Reaction R05677: N-Acetylpuromycin + H2O <=> Puromycin + Acetate.
- AMP <=> IMP. Reaction R00181: AMP + H2O <=> IMP + Ammonia [EC 3.5.4.17, 3.5.4.6]. Enzyme: adenosine-phosphate deaminase.
- IMP <=> 1-(5'-Phosphoribosyl)-5-formamido-4-imidazolecarboxamide. Reaction R01127: IMP + H2O <=> 1-(5'-Phosphoribosyl)-5-formamido-4-imidazolecarboxamide [EC 3.5.4.10]. Enzyme: IMP cyclohydrolase.
- (S)-2-Acetolactate <=> Pyruvate. Reaction R00226: (S)-2-Acetolactate + CO2 <=> 2 Pyruvate [EC 2.2.1.6]. Enzyme: 4.1.3.19 Transferred to.
- Pyruvate <=> Phosphoenolpyruvate. Reaction R00200: ATP + Pyruvate <=> ADP + Phosphoenolpyruvate [EC 2.7.1.40]. Enzyme: pyruvate kinase.
- Reaction R00661: Phosphoenolpyruvate <=> 3-Phosphonopyruvate [EC 5.4.2.9]. Enzyme: phosphoenolpyruvate mutase.
- 3-Phosphonopyruvate <=> Phosphonoacetaldehyde. Reaction R04053: 3-Phosphonopyruvate <=> Phosphonoacetaldehyde + CO2 [EC 4.1.1.82]. Enzyme: phosphonopyruvate decarboxylase.
- Phosphonoacetaldehyde <=> 2-Hydroxyethylphosphonate. Reaction R08861: Phosphonoacetaldehyde + NADPH + H+ <=> 2-Hydroxyethylphosphonate + NADP+.
- 2-Hydroxyethylphosphonate <=> Hydroxymethylphosphonate. Reaction R08864: 2-Hydroxyethylphosphonate + Oxygen <=> Hydroxymethylphosphonate + Formate [EC 1.13.11.72]. Enzyme: 2-hydroxyethylphosphonate dioxygenase.
- Reaction R08865: Hydroxymethylphosphonate <=> Formylphosphonate.
- Reaction R08866: Formylphosphonate <=> Phosphonoformate.
- Phosphonoformate <=> Phosphonoformyl-CMP. Reaction R08867: Phosphonoformate + CTP <=> Phosphonoformyl-CMP + Diphosphate [EC 2.7.7.93]. Enzyme: phosphonoformate cytidylyltransferase.
- Phosphonoacetaldehyde <=> 2-Hydroxyethylphosphonate. Reaction R09478: 2-Hydroxyethylphosphonate + NAD+ <=> Phosphonoacetaldehyde + NADH + H+ [EC 1.1.1.309]. Enzyme: phosphonoacetaldehyde reductase (NADH).
- D-Erythrose 4-phosphate + Phosphoenolpyruvate <=> 2-Dehydro-3-deoxy-D-arabino-heptonate 7-phosphate. Reaction R01826: Phosphoenolpyruvate + D-Erythrose 4-phosphate + H2O <=> 2-Dehydro-3-deoxy-D-arabino-heptonate 7-phosphate + Orthophosphate [EC 2.5.1.54]. Enzyme: 4.1.2.16 Transferred to.
- 2-Dehydro-3-deoxy-D-arabino-heptonate 7-phosphate <=> 3-Dehydroquinate. Reaction R03083: 2-Dehydro-3-deoxy-D-arabino-heptonate 7-phosphate <=> 3-Dehydroquinate + Orthophosphate [EC 4.2.3.4]. Enzyme: 4.6.1.4 Transferred to.
- 3-Dehydroquinate <=> 3-Dehydroshikimate. Reaction R03084: 3-Dehydroquinate <=> 3-Dehydroshikimate + H2O [EC 4.2.1.10]. Enzyme: 3-dehydroquinate dehydratase.
- 3-Dehydroshikimate <=> 3,4-Dihydroxybenzoate. Reaction R01627: 3-Dehydroshikimate <=> 3,4-Dihydroxybenzoate + H2O [EC 4.2.1.118]. Enzyme: 3-dehydroshikimate dehydratase.
- Pyruvate <=> Acetyl-CoA. Reaction R00209: Pyruvate + CoA + NAD+ <=> Acetyl-CoA + CO2 + NADH + H+ [EC 1.2.1.104]. Enzyme: pyruvate dehydrogenase system.
- Acetyl-CoA <=> Acetoacetyl-CoA. Reaction R00238: 2 Acetyl-CoA <=> CoA + Acetoacetyl-CoA [EC 2.3.1.16, 2.3.1.9]. Enzyme: acetyl-CoA C-acyltransferase.
- Acetyl-CoA <=> Malonyl-CoA. Reaction R00742: ATP + Acetyl-CoA + HCO3- <=> ADP + Orthophosphate + Malonyl-CoA [EC 6.4.1.2]. Enzyme: acetyl-CoA carboxylase.
- Malonyl-CoA + Methylmalonyl-CoA <=> 8,8a-Deoxyoleandolide. Reaction R06453: Malonyl-CoA + 6 Methylmalonyl-CoA + 6 NADPH + 6 H+ <=> 8,8a-Deoxyoleandolide + 7 CoA + 7 CO2 + H2O + 6 NADP+.
- 8,8a-Deoxyoleandolide <=> Oleandolide. Reaction R06454: 8,8a-Deoxyoleandolide + 2 NADPH + 2 H+ + 2 Oxygen <=> Oleandolide + 2 NADP+ + 3 H2O.
- Oleandolide <=> L-Olivosyl-oleandolide. Reaction R06455: Oleandolide + dTDP-L-olivose <=> L-Olivosyl-oleandolide + dTDP.
- L-Olivosyl-oleandolide <=> L-Oleandrosyl-oleandolide. Reaction R06456: L-Olivosyl-oleandolide + S-Adenosyl-L-methionine <=> L-Oleandrosyl-oleandolide + S-Adenosyl-L-homocysteine [EC 2.1.1.239]. Enzyme: L-olivosyl-oleandolide 3-O-methyltransferase.
- L-Oleandrosyl-oleandolide <=> Oleandomycin. Reaction R06457: L-Oleandrosyl-oleandolide + dTDP-D-desosamine <=> Oleandomycin + dTDP.
- Malonyl-CoA + (S)-Methylmalonyl-CoA <=> Narbonolide. Reaction R06459: 6 (S)-Methylmalonyl-CoA + Malonyl-CoA + 5 NADPH + 5 H+ <=> Narbonolide + 7 CoA + 7 CO2 + 5 NADP+ + 2 H2O [EC 2.3.1.240]. Enzyme: narbonolide synthase.
- Narbonolide <=> Narbomycin. Reaction R06461: Narbonolide + dTDP-D-desosamine <=> Narbomycin + dTDP [EC 2.4.1.277]. Enzyme: 10-deoxymethynolide desosaminyltransferase.
- Narbomycin <=> Pikromycin. Reaction R06464: Narbomycin + 2 Reduced ferredoxin + 2 H+ + Oxygen <=> Pikromycin + 2 Oxidized ferredoxin + H2O [EC 1.14.15.33]. Enzyme: pikromycin synthase.
- Narbomycin <=> Neopikromycin. Reaction R10626: Narbomycin + 2 Reduced ferredoxin + 2 H+ + Oxygen <=> Neopikromycin + 2 Oxidized ferredoxin + H2O [EC 1.14.15.33, 1.14.13.185]. Enzyme: pikromycin synthase.
- Narbomycin <=> Novapikromycin. Reaction R10627: Narbomycin + 4 Reduced ferredoxin + 4 H+ + 2 Oxygen <=> Novapikromycin + 4 Oxidized ferredoxin + 2 H2O [EC 1.14.15.33, 1.14.13.185]. Enzyme: pikromycin synthase.
- Methylmalonyl-CoA + Malonyl-CoA + 2-Methylbutanoyl-CoA <=> 6,8a-Seco-6,8a-deoxy-5-oxoavermectin ''1a'' aglycone. Reaction R06481: 2-Methylbutanoyl-CoA + 5 Methylmalonyl-CoA + 7 Malonyl-CoA + 9 NADPH + 9 H+ <=> 6,8a-Seco-6,8a-deoxy-5-oxoavermectin ''1a'' aglycone + 12 CO2 + 13 CoA + 6 H2O + 9 NADP+.
- 6,8a-Seco-6,8a-deoxy-5-oxoavermectin ''1a'' aglycone <=> 5-Oxoavermectin ''1a'' aglycone. Reaction R06467: 6,8a-Seco-6,8a-deoxy-5-oxoavermectin ''1a'' aglycone + NADPH + Oxygen <=> 5-Oxoavermectin ''1a'' aglycone + NADP+ + H2O [EC 1.14.-.-].
- 5-Oxoavermectin ''1a'' aglycone <=> Avermectin B1a aglycone. Reaction R06473: 5-Oxoavermectin ''1a'' aglycone + NADPH + H+ <=> Avermectin B1a aglycone + NADP+.
- Avermectin B1a aglycone <=> Avermectin A1a aglycone. Reaction R06477: Avermectin B1a aglycone + S-Adenosyl-L-methionine <=> Avermectin A1a aglycone + S-Adenosyl-L-homocysteine [EC 2.1.1.-].
- Avermectin A1a aglycone <=> Avermectin A1a monosaccharide. Reaction R06490: Avermectin A1a aglycone + dTDP-L-oleandrose <=> Avermectin A1a monosaccharide + dTDP [EC 2.4.1.-].
- Avermectin A1a monosaccharide <=> Avermectin A1a. Reaction R06491: Avermectin A1a monosaccharide + dTDP-L-oleandrose <=> Avermectin A1a + dTDP [EC 2.4.1.-].
- Avermectin B1a aglycone <=> Avermectin B1a monosaccharide. Reaction R06488: Avermectin B1a aglycone + dTDP-L-oleandrose <=> Avermectin B1a monosaccharide + dTDP [EC 2.4.1.-].
- Avermectin B1a monosaccharide <=> Avermectin B1a. Reaction R06489: Avermectin B1a monosaccharide + dTDP-L-oleandrose <=> Avermectin B1a + dTDP [EC 2.4.1.-].
- Methylmalonyl-CoA + Malonyl-CoA + 2-Methylpropanoyl-CoA <=> 6,8a-Seco-6,8a-deoxy-5-oxoavermectin ''1b'' aglycone. Reaction R06483: 2-Methylpropanoyl-CoA + 5 Methylmalonyl-CoA + 7 Malonyl-CoA + 9 NADPH + 9 H+ <=> 6,8a-Seco-6,8a-deoxy-5-oxoavermectin ''1b'' aglycone + 12 CO2 + 13 CoA + 6 H2O + 9 NADP+.
- 6,8a-Seco-6,8a-deoxy-5-oxoavermectin ''1b'' aglycone <=> 5-Oxoavermectin ''1b'' aglycone. Reaction R06470: 6,8a-Seco-6,8a-deoxy-5-oxoavermectin ''1b'' aglycone + NADPH + Oxygen <=> 5-Oxoavermectin ''1b'' aglycone + NADP+ + H2O [EC 1.14.-.-].
- 5-Oxoavermectin ''1b'' aglycone <=> Avermectin B1b aglycone. Reaction R06475: 5-Oxoavermectin ''1b'' aglycone + NADPH + H+ <=> Avermectin B1b aglycone + NADP+.
- Avermectin B1b aglycone <=> Avermectin A1b aglycone. Reaction R06479: Avermectin B1b aglycone + S-Adenosyl-L-methionine <=> Avermectin A1b aglycone + S-Adenosyl-L-homocysteine [EC 2.1.1.-].
- Avermectin A1b aglycone <=> Avermectin A1b monosaccharide. Reaction R06498: Avermectin A1b aglycone + dTDP-L-oleandrose <=> Avermectin A1b monosaccharide + dTDP [EC 2.4.1.-].
- Avermectin A1b monosaccharide <=> Avermectin A1b. Reaction R06499: Avermectin A1b monosaccharide + dTDP-L-oleandrose <=> Avermectin A1b + dTDP [EC 2.4.1.-].
- Avermectin B1b aglycone <=> Avermectin B1b monosaccharide. Reaction R06496: Avermectin B1b aglycone + dTDP-L-oleandrose <=> Avermectin B1b monosaccharide + dTDP [EC 2.4.1.-].
- Avermectin B1b monosaccharide <=> Avermectin B1b. Reaction R06497: Avermectin B1b monosaccharide + dTDP-L-oleandrose <=> Avermectin B1b + dTDP [EC 2.4.1.-].
- Malonyl-CoA <=> 3,5-Dihydroxyphenylacetyl-CoA. Reaction R06625: 4 Malonyl-CoA <=> 3,5-Dihydroxyphenylacetyl-CoA + 3 CoA + 4 CO2 + H2O [EC 2.3.1.246]. Enzyme: 3,5-dihydroxyphenylacetyl-CoA synthase.
- 3,5-Dihydroxyphenylacetyl-CoA <=> 3,5-Dihydroxyphenylglyoxylate. Reaction R06624: 3,5-Dihydroxyphenylacetyl-CoA + Oxygen <=> 3,5-Dihydroxyphenylglyoxylate + CoA [EC 1.13.11.80]. Enzyme: (3,5-dihydroxyphenyl)acetyl-CoA 1,2-dioxygenase.
- Acyl-carrier protein + Malonyl-CoA <=> 3,5,7,9,11,13,15-Heptaoxo-hexadecanoyl-[acp]. Reaction R06635: Acetyl-CoA + 7 Malonyl-CoA + Acyl-carrier protein <=> 3,5,7,9,11,13,15-Heptaoxo-hexadecanoyl-[acp] + 7 CO2 + 7 CoA [EC 2.3.1.-].
- Reaction R09259: 3,5,7,9,11,13,15-Heptaoxo-hexadecanoyl-[acp] <=> 7,9,12-Octaketide intermediate 1.
- 7,9,12-Octaketide intermediate 1 <=> 7,9,12-Octaketide intermediate 2. Reaction R09262: 7,9,12-Octaketide intermediate 1 + NADPH + H+ <=> 7,9,12-Octaketide intermediate 2 + NADP+ [EC 1.1.1.-].
- 7,9,12-Octaketide intermediate 2 <=> 7,9,12-Octaketide intermediate 3. Reaction R09265: 7,9,12-Octaketide intermediate 2 <=> 7,9,12-Octaketide intermediate 3 + 2 H2O [EC 4.2.1.-].
- 7,9,12-Octaketide intermediate 3 <=> Octaketide bicyclic intermediate. Reaction R09305: 7,9,12-Octaketide intermediate 3 <=> Octaketide bicyclic intermediate + H2O [EC 4.-.-.-].
- Octaketide bicyclic intermediate <=> (S)-Chiral alcohol. Reaction R09306: Octaketide bicyclic intermediate + NADPH + H+ <=> (S)-Chiral alcohol + NADP+ [EC 1.1.1.-].
- Reaction R09307: (S)-Chiral alcohol <=> (S)-Hemiketal.
- (S)-Hemiketal <=> (S)-DNPA. Reaction R09308: (S)-Hemiketal <=> (S)-DNPA + H2O [EC 4.2.1.-].
- Reaction R06695: (S)-DNPA <=> 6-Deoxydihydrokalafungin.
- Octaketide bicyclic intermediate <=> (R)-Chiral alcohol. Reaction R09309: Octaketide bicyclic intermediate + NADPH + H+ <=> (R)-Chiral alcohol + NADP+ [EC 1.1.1.-].
- Reaction R09310: (R)-Chiral alcohol <=> (R)-Hemiketal.
- Malonyl-CoA <=> 3,5,7,9,11,13,15,17,19-Nonaoxo-eicosanoyl-[acp]. Reaction R06643: 10 Malonyl-CoA + Acyl-carrier protein <=> 3,5,7,9,11,13,15,17,19-Nonaoxo-eicosanoyl-[acp] + 10 CO2 + 10 CoA [EC 2.3.1.235, 2.3.1.-]. Enzyme: tetracenomycin F2 synthase.
- 3,5,7,9,11,13,15,17,19-Nonaoxo-eicosanoyl-[acp] <=> 7,12-Decaketide intermediate 1. Reaction R09268: 3,5,7,9,11,13,15,17,19-Nonaoxo-eicosanoyl-[acp] <=> 7,12-Decaketide intermediate 1 + H2O [EC 4.2.1.-].
- Reaction R09350: 7,12-Decaketide intermediate 1 <=> Decaketide tricyclic intermediate.
- 3,5,7,9,11,13,15,17,19-Nonaoxo-eicosanoyl-[acp] <=> 9,14-Decaketide intermediate 1. Reaction R09269: 3,5,7,9,11,13,15,17,19-Nonaoxo-eicosanoyl-[acp] <=> 9,14-Decaketide intermediate 1 + 2 H2O [EC 2.3.1.235, 4.2.1.-]. Enzyme: tetracenomycin F2 synthase.
- Malonyl-CoA <=> 6-Methylsalicylate. Reaction R07253: Acetyl-CoA + 3 Malonyl-CoA + NADPH + H+ <=> 6-Methylsalicylate + 4 CoA + 3 CO2 + NADP+ + H2O [EC 2.3.1.165]. Enzyme: 6-methylsalicylic-acid synthase.
- 6-Methylsalicylate <=> 6-Methylsalicylyl-CoA. Reaction R11370: ATP + 6-Methylsalicylate + CoA <=> AMP + Diphosphate + 6-Methylsalicylyl-CoA [EC 6.2.1.-].
- 6-Methylsalicylyl-CoA <=> 3,6-Dimethylsalicylyl-CoA. Reaction R11371: S-Adenosyl-L-methionine + 6-Methylsalicylyl-CoA <=> S-Adenosyl-L-homocysteine + 3,6-Dimethylsalicylyl-CoA [EC 2.1.1.-].
- Acyl-carrier protein + Malonyl-CoA <=> 3,5,7,9,11,13,15-Heptaoxo-hexadecanoyl-[acp]. Reaction R09258: 8 Malonyl-CoA + Acyl-carrier protein <=> 3,5,7,9,11,13,15-Heptaoxo-hexadecanoyl-[acp] + 8 CO2 + 8 CoA [EC 2.3.1.-].
- Malonyl-CoA <=> Norsolorinic acid anthrone. Reaction R10239: 7 Malonyl-CoA + Hexanoyl-[acp] <=> 7 CoA + Norsolorinic acid anthrone + Acyl-carrier protein + 7 CO2 + 2 H2O [EC 2.3.1.221]. Enzyme: noranthrone synthase.
- Norsolorinic acid anthrone <=> Norsolorinic acid. Reaction R10224: Norsolorinic acid anthrone + Oxygen <=> Norsolorinic acid + H2O [EC 1.13.12.20]. Enzyme: noranthrone monooxygenase.
- Malonyl-CoA <=> 2-Hydroxy-5-methyl-1-naphthoate. Reaction R11125: Acetyl-CoA + 5 Malonyl-CoA + 2 NADPH + 2 H+ <=> 2-Hydroxy-5-methyl-1-naphthoate + 6 CoA + 5 CO2 + 3 H2O + 2 NADP+ [EC 2.3.1.237]. Enzyme: neocarzinostatin naphthoate synthase.
- 2-Hydroxy-5-methyl-1-naphthoate <=> 2,7-Dihydroxy-5-methyl-1-naphthoate. Reaction R10796: 2-Hydroxy-5-methyl-1-naphthoate + 2 Reduced ferredoxin + 2 H+ + Oxygen <=> 2,7-Dihydroxy-5-methyl-1-naphthoate + 2 Oxidized ferredoxin + H2O [EC 1.14.15.31]. Enzyme: 1.14.99.50 gamma-glutamyl hercynylcysteine S-oxide synthase.
- 2,7-Dihydroxy-5-methyl-1-naphthoate <=> 2-Hydroxy-7-methoxy-5-methyl-1-naphthoate. Reaction R10963: S-Adenosyl-L-methionine + 2,7-Dihydroxy-5-methyl-1-naphthoate <=> S-Adenosyl-L-homocysteine + 2-Hydroxy-7-methoxy-5-methyl-1-naphthoate [EC 2.1.1.303]. Enzyme: 2,7-dihydroxy-5-methyl-1-naphthoate 7-O-methyltransferase.
- 2-Hydroxy-7-methoxy-5-methyl-1-naphthoate <=> 2-Hydroxy-7-methoxy-5-methyl-1-naphthoyl-CoA. Reaction R10771: ATP + 2-Hydroxy-7-methoxy-5-methyl-1-naphthoate + CoA <=> AMP + Diphosphate + 2-Hydroxy-7-methoxy-5-methyl-1-naphthoyl-CoA [EC 6.2.1.43]. Enzyme: 2-hydroxy-7-methoxy-5-methyl-1-naphthoate---CoA ligase.
- Malonyl-CoA <=> Orsellinate-[acp]. Reaction R11412: Acetyl-CoA + 3 Malonyl-CoA + Acyl-carrier protein <=> Orsellinate-[acp] + 4 CoA + 3 CO2 + H2O [EC 2.3.1.-].
- Orsellinate-[acp] <=> 2-Methoxyorsellinate-[acp]. Reaction R11413: S-Adenosyl-L-methionine + Orsellinate-[acp] <=> S-Adenosyl-L-homocysteine + 2-Methoxyorsellinate-[acp] [EC 2.1.1.-].
- 2-Methoxyorsellinate-[acp] <=> 5-Iodo-2-methoxyorsellinate-[acp]. Reaction R11414: 2-Methoxyorsellinate-[acp] + Iodide <=> 5-Iodo-2-methoxyorsellinate-[acp].
- Reaction R11415: 5-Iodo-2-methoxyorsellinate-[acp] <=> 3-Hydroxy-5-iodo-2-methoxyorsellinate-[acp] [EC 1.14.-.-].
- 3-Hydroxy-5-iodo-2-methoxyorsellinate-[acp] <=> 5-Iodo-2,3-dimethoxyorsellinate-[acp]. Reaction R11416: S-Adenosyl-L-methionine + 3-Hydroxy-5-iodo-2-methoxyorsellinate-[acp] <=> S-Adenosyl-L-homocysteine + 5-Iodo-2,3-dimethoxyorsellinate-[acp] [EC 2.1.1.-].
- 4-Deoxy-4-thio-alpha-D-digitoxosyl-calicheamicin T0 + 5-Iodo-2,3-dimethoxyorsellinate-[acp] <=> Calicheamicin PsAg. Reaction R11419: 4-Deoxy-4-thio-alpha-D-digitoxosyl-calicheamicin T0 + 5-Iodo-2,3-dimethoxyorsellinate-[acp] <=> Calicheamicin PsAg + Acyl-carrier protein.
- Calicheamicin PsAg + dTDP-4-ethylamino-3-O-methyl-2,4-dideoxy-L-threo-pentopyranose <=> Calicheamicin alpha1(I). Reaction R11420: dTDP-4-ethylamino-3-O-methyl-2,4-dideoxy-L-threo-pentopyranose + Calicheamicin PsAg <=> dTDP + Calicheamicin alpha1(I) [EC 2.4.2.-].
- dTDP-3-O-methyl-beta-L-rhamnose + Calicheamicin alpha1(I) <=> Calicheamicin gamma(1)I. Reaction R11422: dTDP-3-O-methyl-beta-L-rhamnose + Calicheamicin alpha1(I) <=> dTDP + Calicheamicin gamma(1)I [EC 2.4.1.-].
- Calicheamicin PsAg <=> Calicheamicin alpha3(I). Reaction R11423: dTDP-3-O-methyl-beta-L-rhamnose + Calicheamicin PsAg <=> dTDP + Calicheamicin alpha3(I) [EC 2.4.1.-].
- Calicheamicin alpha3(I) <=> Calicheamicin gamma(1)I. Reaction R11421: dTDP-4-ethylamino-3-O-methyl-2,4-dideoxy-L-threo-pentopyranose + Calicheamicin alpha3(I) <=> dTDP + Calicheamicin gamma(1)I [EC 2.4.2.-].
- Malonyl-CoA <=> 3-Hydroxyhexadeca-4,6,8,10,12,14-hexaenoyl-[acp]. Reaction R11435: 8 Malonyl-CoA + 7 NADPH + 7 H+ + Acyl-carrier protein <=> 3-Hydroxyhexadeca-4,6,8,10,12,14-hexaenoyl-[acp] + 8 CoA + 8 CO2 + 6 H2O + 7 NADP+.
- Malonyl-CoA <=> Dodecanoyl-[acyl-carrier protein]. Reaction R11671: Malonyl-CoA + Acetyl-CoA <=> Dodecanoyl-[acyl-carrier protein].
- Dodecanoyl-[acyl-carrier protein] <=> Dodecanoic acid. Reaction R04014: Dodecanoyl-[acyl-carrier protein] + H2O <=> Acyl-carrier protein + Dodecanoic acid [EC 3.1.2.14, 3.1.2.21]. Enzyme: oleoyl-[acyl-carrier-protein] hydrolase.
- Acetyl-CoA <=> 2-Methylacetoacetyl-CoA. Reaction R00927: Propanoyl-CoA + Acetyl-CoA <=> CoA + 2-Methylacetoacetyl-CoA [EC 2.3.1.16, 2.3.1.9]. Enzyme: acetyl-CoA C-acyltransferase.
- Pyruvate <=> Acetyl-CoA. Reaction R01196: 2 Reduced ferredoxin + Acetyl-CoA + CO2 + 2 H+ <=> 2 Oxidized ferredoxin + Pyruvate + CoA [EC 1.2.7.1, 1.2.7.11]. Enzyme: pyruvate synthase (ferredoxin).
- Pyruvate <=> Acetyl-CoA. Reaction R01197: 2 Reduced ferredoxin + Succinyl-CoA + CO2 + 2 H+ <=> 2 Oxidized ferredoxin + 2-Oxoglutarate + CoA [EC 1.2.7.11, 1.2.7.3]. Enzyme: 2-oxoacid oxidoreductase (ferredoxin).
- Pyruvate + D-Glyceraldehyde 3-phosphate <=> 1-Deoxy-D-xylulose 5-phosphate. Reaction R05636: Pyruvate + D-Glyceraldehyde 3-phosphate <=> 1-Deoxy-D-xylulose 5-phosphate + CO2 [EC 2.2.1.7]. Enzyme: 4.1.3.38 aminodeoxychorismate lyase.
- D-Glucose 1-phosphate <=> UDP-glucose. Reaction R00289: UTP + D-Glucose 1-phosphate <=> Diphosphate + UDP-glucose [EC 2.7.7.64, 2.7.7.9]. Enzyme: UTP-monosaccharide-1-phosphate uridylyltransferase.
- UDP-glucose <=> UDP-3-ketoglucose. Reaction R06594: UDP-glucose + NAD+ <=> UDP-3-ketoglucose + NADH + H+ [EC 1.1.1.-].
- UDP-3-ketoglucose <=> UDP-kanosamine. Reaction R06586: UDP-3-ketoglucose + L-Glutamate <=> UDP-kanosamine + 2-Oxoglutarate [EC 2.6.1.-].
- Reaction R06587: UDP-kanosamine <=> Kanosamine.
- Kanosamine <=> Kanosamine 6-phosphate. Reaction R06588: ATP + Kanosamine <=> ADP + Kanosamine 6-phosphate [EC 2.7.1.179]. Enzyme: kanosamine kinase.
- UDP-kanosamine + 2'-Deamino-2'-hydroxyneamine <=> Kanamycin A. Reaction R10424: UDP-kanosamine + 2'-Deamino-2'-hydroxyneamine <=> UDP + Kanamycin A [EC 2.4.1.301]. Enzyme: 2'-deamino-2'-hydroxyneamine 1-alpha-D-kanosaminyltransferase.
- Kanamycin A <=> 2'-Dehydrokanamycin A. Reaction R10417: Kanamycin A + NADP+ <=> 2'-Dehydrokanamycin A + NADPH + H+ [EC 1.1.1.355]. Enzyme: 2'-dehydrokanamycin reductase.
- Kanamycin A <=> 6''-O-Carbamoylkanamycin A. Reaction R10768: Kanamycin A + Carbamoyl phosphate + ATP + H2O <=> 6''-O-Carbamoylkanamycin A + AMP + Diphosphate + Orthophosphate [EC 6.1.2.2]. Enzyme: nebramycin 5' synthase.
- Kanamycin A <=> 6'-Oxokanamycin X. Reaction R11269: Kanamycin A + 2-Oxoglutarate <=> 6'-Oxokanamycin X + L-Glutamate [EC 2.6.1.94]. Enzyme: 2'-deamino-2'-hydroxyneamine transaminase.
- UDP-kanosamine + Neamine <=> Kanamycin B. Reaction R10425: UDP-kanosamine + Neamine <=> UDP + Kanamycin B [EC 2.4.1.301]. Enzyme: 2'-deamino-2'-hydroxyneamine 1-alpha-D-kanosaminyltransferase.
- Kanamycin B <=> 2'-Dehydrokanamycin A. Reaction R10312: Kanamycin B + 2-Oxoglutarate + Oxygen <=> 2'-Dehydrokanamycin A + Succinate + Ammonia + CO2 [EC 1.14.11.37]. Enzyme: kanamycin B dioxygenase.
- Kanamycin B <=> 6'-Oxokanamycin C. Reaction R11270: Kanamycin B + 2-Oxoglutarate <=> 6'-Oxokanamycin C + L-Glutamate [EC 2.6.1.94]. Enzyme: 2'-deamino-2'-hydroxyneamine transaminase.
- Kanamycin B <=> Nebramycin factor 4. Reaction R11279: Kanamycin B + Carbamoyl phosphate + ATP + H2O <=> Nebramycin factor 4 + AMP + Diphosphate + Orthophosphate [EC 6.1.2.2]. Enzyme: nebramycin 5' synthase.
- UDP-kanosamine + Paromamine <=> Kanamycin C. Reaction R10426: UDP-kanosamine + Paromamine <=> UDP + Kanamycin C [EC 2.4.1.301]. Enzyme: 2'-deamino-2'-hydroxyneamine 1-alpha-D-kanosaminyltransferase.
- Kanamycin C <=> 6'-Oxokanamycin C. Reaction R11268: Kanamycin C + Oxygen <=> 6'-Oxokanamycin C + Hydrogen peroxide [EC 1.1.3.-].
- UDP-kanosamine + 2'-Deamino-2'-hydroxyparomamine <=> Kanamycin X. Reaction R10427: UDP-kanosamine + 2'-Deamino-2'-hydroxyparomamine <=> UDP + Kanamycin X [EC 2.4.1.301]. Enzyme: 2'-deamino-2'-hydroxyneamine 1-alpha-D-kanosaminyltransferase.
- Kanamycin X <=> 6'-Oxokanamycin X. Reaction R11267: Kanamycin X + Oxygen <=> 6'-Oxokanamycin X + Hydrogen peroxide [EC 1.1.3.-].
- D-Glucose <=> D-Glucose 6-phosphate. Reaction R00299: ATP + D-Glucose <=> ADP + D-Glucose 6-phosphate [EC 2.7.1.1, 2.7.1.2]. Enzyme: hexokinase.
- Reaction R07324: D-Glucose 6-phosphate <=> 1D-myo-Inositol 3-phosphate [EC 5.5.1.4]. Enzyme: inositol-3-phosphate synthase.
- 1D-myo-Inositol 3-phosphate <=> myo-Inositol. Reaction R01187: 1D-myo-Inositol 3-phosphate + H2O <=> myo-Inositol + Orthophosphate [EC 3.1.3.25]. Enzyme: inositol-phosphate phosphatase.
- myo-Inositol <=> 2,4,6/3,5-Pentahydroxycyclohexanone. Reaction R01183: myo-Inositol + NAD+ <=> 2,4,6/3,5-Pentahydroxycyclohexanone + NADH + H+ [EC 1.1.1.18]. Enzyme: inositol 2-dehydrogenase.
- 2,4,6/3,5-Pentahydroxycyclohexanone <=> 1-Amino-1-deoxy-scyllo-inositol. Reaction R02781: L-Glutamine + 2,4,6/3,5-Pentahydroxycyclohexanone <=> 2-Oxoglutaramate + 1-Amino-1-deoxy-scyllo-inositol [EC 2.6.1.50]. Enzyme: glutamine---scyllo-inositol transaminase.
- 1-Amino-1-deoxy-scyllo-inositol <=> 1-Amino-1-deoxy-scyllo-inositol 4-phosphate. Reaction R03384: ATP + 1-Amino-1-deoxy-scyllo-inositol <=> ADP + 1-Amino-1-deoxy-scyllo-inositol 4-phosphate [EC 2.7.1.65]. Enzyme: scyllo-inosamine 4-kinase.
- 1-Amino-1-deoxy-scyllo-inositol 4-phosphate <=> 1-Guanidino-1-deoxy-scyllo-inositol 4-phosphate. Reaction R03477: L-Arginine + 1-Amino-1-deoxy-scyllo-inositol 4-phosphate <=> L-Ornithine + 1-Guanidino-1-deoxy-scyllo-inositol 4-phosphate [EC 2.1.4.2]. Enzyme: scyllo-inosamine-4-phosphate amidinotransferase.
- 1-Guanidino-1-deoxy-scyllo-inositol 4-phosphate <=> 1-Guanidino-1-deoxy-scyllo-inositol. Reaction R03496: 1-Guanidino-1-deoxy-scyllo-inositol 4-phosphate + H2O <=> 1-Guanidino-1-deoxy-scyllo-inositol + Orthophosphate [EC 3.1.3.40]. Enzyme: guanidinodeoxy-scyllo-inositol-4-phosphatase.
- D-Glucose 6-phosphate <=> 2-Deoxy-scyllo-inosose. Reaction R08617: D-Glucose 6-phosphate <=> 2-Deoxy-scyllo-inosose + Orthophosphate [EC 4.2.3.124]. Enzyme: 2-deoxy-scyllo-inosose synthase.
- 2-Deoxy-scyllo-inosose <=> 2-Deoxy-scyllo-inosamine. Reaction R08890: 2-Deoxy-scyllo-inosose + L-Glutamine <=> 2-Deoxy-scyllo-inosamine + 2-Oxoglutaramate [EC 2.6.1.100]. Enzyme: L-glutamine:2-deoxy-scyllo-inosose aminotransferase.
- 2-Deoxy-scyllo-inosamine <=> 3-Amino-2,3-dideoxy-scyllo-inosose. Reaction R08892: 2-Deoxy-scyllo-inosamine + NAD+ <=> 3-Amino-2,3-dideoxy-scyllo-inosose + NADH + H+ [EC 1.1.1.329]. Enzyme: 2-deoxy-scyllo-inosamine dehydrogenase.
- 3-Amino-2,3-dideoxy-scyllo-inosose <=> 2-Deoxystreptamine. Reaction R08891: 3-Amino-2,3-dideoxy-scyllo-inosose + L-Glutamine <=> 2-Deoxystreptamine + 2-Oxoglutaramate [EC 2.6.1.101]. Enzyme: L-glutamine:3-amino-2,3-dideoxy-scyllo-inosose aminotransferase.
- 2-Deoxystreptamine + UDP-N-acetyl-alpha-D-glucosamine <=> 2'-N-Acetylparomamine. Reaction R08894: UDP-N-acetyl-alpha-D-glucosamine + 2-Deoxystreptamine <=> UDP + 2'-N-Acetylparomamine [EC 2.4.1.283]. Enzyme: 2-deoxystreptamine N-acetyl-D-glucosaminyltransferase.
- 2'-N-Acetylparomamine <=> Paromamine. Reaction R08895: 2'-N-Acetylparomamine + H2O <=> Paromamine + Acetate [EC 3.5.1.112]. Enzyme: 2'-N-acetylparomamine deacetylase.
- Paromamine <=> 6'-Dehydro-6'-oxoparomamine. Reaction R08896: Paromamine + Oxygen <=> 6'-Dehydro-6'-oxoparomamine + Hydrogen peroxide [EC 1.1.3.43]. Enzyme: paromamine 6'-oxidase.
- Paromamine <=> 4'-Oxolividamine. Reaction R11274: Paromamine + S-Adenosyl-L-methionine + Reduced acceptor <=> 4'-Oxolividamine + L-Methionine + 5'-Deoxyadenosine + Acceptor + H2O.
- 4'-Oxolividamine <=> Lividamine. Reaction R11276: 4'-Oxolividamine + NADPH + H+ <=> Lividamine + NADP+ [EC 1.1.1.-].
- Lividamine <=> 6'-Oxolividamine. Reaction R11273: Lividamine + Oxygen <=> 6'-Oxolividamine + Hydrogen peroxide [EC 1.1.3.-].
- Paromamine <=> 5''-Phosphoribosylparomamine. Reaction R11280: 5-Phospho-alpha-D-ribose 1-diphosphate + Paromamine <=> Diphosphate + 5''-Phosphoribosylparomamine [EC 2.4.2.-].
- 5''-Phosphoribosylparomamine <=> 5-Ribosylparomamine. Reaction R11281: 5''-Phosphoribosylparomamine + H2O <=> 5-Ribosylparomamine + Orthophosphate [EC 3.1.3.-].
- UDP-N-acetyl-alpha-D-glucosamine + 5-Ribosylparomamine <=> 2'''-N-Acetyl-6'''-deamino-6'''-hydroxyparomomycin II. Reaction R11282: UDP-N-acetyl-alpha-D-glucosamine + 5-Ribosylparomamine <=> UDP + 2'''-N-Acetyl-6'''-deamino-6'''-hydroxyparomomycin II [EC 2.4.1.-].
- 2'''-N-Acetyl-6'''-deamino-6'''-hydroxyparomomycin II <=> 6'''-Deamino-6'''-hydroxyparomomycin II. Reaction R11283: 2'''-N-Acetyl-6'''-deamino-6'''-hydroxyparomomycin II + H2O <=> 6'''-Deamino-6'''-hydroxyparomomycin II + Acetate [EC 3.5.1.-].
- 6'''-Deamino-6'''-hydroxyparomomycin II <=> 6'''-Deamino-6'''-oxoparomomycin II. Reaction R11284: 6'''-Deamino-6'''-hydroxyparomomycin II + Oxygen <=> 6'''-Deamino-6'''-oxoparomomycin II + Hydrogen peroxide [EC 1.1.3.-].
- Paromamine <=> Gentamicin A2. Reaction R11289: UDP-D-xylose + Paromamine <=> UDP + Gentamicin A2 [EC 2.4.2.-].
- Gentamicin A2 <=> 3''-Oxogentamicin A2. Reaction R11290: Gentamicin A2 + NAD+ <=> 3''-Oxogentamicin A2 + NADH + H+ [EC 1.1.1.-].
- 3''-Oxogentamicin A2 <=> 3''-Amino-3''-deoxygentamicin A2. Reaction R11291: 3''-Oxogentamicin A2 + L-Glutamate <=> 3''-Amino-3''-deoxygentamicin A2 + 2-Oxoglutarate [EC 2.6.1.-].
- 3''-Amino-3''-deoxygentamicin A2 <=> Gentamicin A. Reaction R11292: S-Adenosyl-L-methionine + 3''-Amino-3''-deoxygentamicin A2 <=> S-Adenosyl-L-homocysteine + Gentamicin A [EC 2.1.1.-].
- Gentamicin A <=> Gentamicin X2. Reaction R11293: Gentamicin A + Methylcobalamin + S-Adenosyl-L-methionine + H+ + e- <=> Gentamicin X2 + Cob(II)alamin + 5'-Deoxyadenosine + L-Methionine [EC 2.1.1.-].
- Gentamicin X2 <=> Antibiotic G-418. Reaction R11294: Methylcobalamin + Gentamicin X2 + S-Adenosyl-L-methionine <=> Vitamin B12 + Antibiotic G-418 + 5'-Deoxyadenosine + L-Methionine [EC 2.1.1.390, 2.1.1.-]. Enzyme: gentamicin X2 methyltransferase.
- Antibiotic G-418 <=> 6'-Oxo-G418. Reaction R11296: Antibiotic G-418 + FAD <=> 6'-Oxo-G418 + FADH2.
- 6'-Oxo-G418 <=> Antibiotic JI-20Ba. Reaction R11298: 6'-Oxo-G418 + L-Glutamate <=> Antibiotic JI-20Ba + 2-Oxoglutarate [EC 2.6.1.-].
- Reaction R11303: Antibiotic JI-20Ba <=> Gentamicin C2a.
- 6'-Oxo-G418 <=> Antibiotic JI-20B. Reaction R11299: 6'-Oxo-G418 + L-Glutamate <=> Antibiotic JI-20B + 2-Oxoglutarate [EC 2.6.1.-].
- Reaction R11301: Antibiotic JI-20B <=> Antibiotic JI-20Ba.
- Reaction R11304: Antibiotic JI-20B <=> Gentamicin C2.
- Reaction R11300: Gentamicin C2 <=> Gentamicin C2a.
- Gentamicin X2 <=> 6'-Oxogentamicin X2. Reaction R11295: Gentamicin X2 + FAD <=> 6'-Oxogentamicin X2 + FADH2.
- 6'-Oxogentamicin X2 <=> Antibiotic JI-20A. Reaction R11297: 6'-Oxogentamicin X2 + L-Glutamate <=> Antibiotic JI-20A + 2-Oxoglutarate [EC 2.6.1.-].
- Reaction R11302: Antibiotic JI-20A <=> Gentamicin C1a.
- 2-Deoxystreptamine <=> 2'-Deamino-2'-hydroxyparomamine. Reaction R10096: UDP-glucose + 2-Deoxystreptamine <=> UDP + 2'-Deamino-2'-hydroxyparomamine [EC 2.4.1.284]. Enzyme: 2-deoxystreptamine glucosyltransferase.
- 2'-Deamino-2'-hydroxyparomamine <=> 2'-Deamino-2'-hydroxy-6'-dehydroparomamine. Reaction R10207: 2'-Deamino-2'-hydroxyparomamine + Oxygen <=> 2'-Deamino-2'-hydroxy-6'-dehydroparomamine + Hydrogen peroxide [EC 1.1.3.-].
- 2-Deoxy-scyllo-inosamine <=> 3-Amino-2,3-dideoxy-scyllo-inosose. Reaction R10130: 2-Deoxy-scyllo-inosamine + NADP+ <=> 3-Amino-2,3-dideoxy-scyllo-inosose + NADPH + H+ [EC 1.1.1.329]. Enzyme: 2-deoxy-scyllo-inosamine dehydrogenase.
- D-Glucose <=> D-Glucono-1,5-lactone. Reaction R00305: D-Glucose + Quinone <=> D-Glucono-1,5-lactone + Hydroquinone [EC 1.1.5.9]. Enzyme: 1.1.99.11 Transferred to.
- D-Glucono-1,5-lactone <=> D-Gluconic acid. Reaction R01519: D-Glucono-1,5-lactone + H2O <=> D-Gluconic acid [EC 3.1.1.17]. Enzyme: gluconolactonase.
- D-Gluconic acid <=> 6-Phospho-D-gluconate. Reaction R01737: ATP + D-Gluconic acid <=> ADP + 6-Phospho-D-gluconate [EC 2.7.1.12]. Enzyme: gluconokinase.
- 6-Phospho-D-gluconate <=> D-Ribulose 5-phosphate. Reaction R01528: 6-Phospho-D-gluconate + NADP+ <=> D-Ribulose 5-phosphate + CO2 + NADPH + H+ [EC 1.1.1.351, 1.1.1.44]. Enzyme: phosphogluconate dehydrogenase [NAD(P)+-dependent, decarboxylating].
